EC 2.1.1.186: 23S rRNA (cytidine2498-2'-O)-methyltransferase (BRENDA)
Reaction: S-adenosyl-L-methionine + cytidine2498 in 23S rRNA = S-adenosyl-L-homocysteine + 2'-O-methylcytidine2498 in 23S rRNA
Class: Transferases > Transferring one-carbon groups > Methyltransferases
Synonyms: 2O-ribose methyltransferase, Cm2498, RlmM, rRNA large subunit methyltransferase M, ygdE

Protein in Escherichia coli: rlmM (P0ADR6) [Purta 2009, Guo 2013]; rlmM (P0ADR6) (gene rlmM) [Punekar 2012]
Natural substrates and products in Escherichia coli: S-adenosyl-L-methionine + cytidine2498 in 23S rRNA -> S-adenosyl-L-homocysteine + 2'-O-methylcytidine2498 in 23S rRNA (YgdE is the 2'-O-methyltransferase responsible for modifying 23S rRNA nucleotide C2498. Modification occurs before assembly of the 50S ribosomal subunit) [Purta 2009]; S-adenosyl-L-methionine + cytidine2498 in 23S rRNA -> S-adenosyl-L-homocysteine + 2'-O-methylcytidine2498 in 23S rRNA (RlmM is active on 23S rRNA from an RlmM knockout strain but not on mature 50S subunits from the same strain) [Punekar 2012]; S-adenosyl-L-methionine + cytidine2498 in 23S rRNA -> S-adenosyl-L-homocysteine + 2'-O-methylcytidine2498 in 23S rRNA [Guo 2013]
Substrates and products in Escherichia coli: S-adenosyl-L-methionine + cytidine2498 in 23S rRNA -> S-adenosyl-L-homocysteine + 2'-O-methylcytidine2498 in 23S rRNA (the recombinant YgdE methyltransferase modifies C2498 in naked 23S rRNA, but not in assembled 50S subunits or ribosomes. Nucleotide C2498 is situated within a highly conserved and heavily modified rRNA sequence, and the activity of YgdE is influenced by other modification enzymes that target this region) [Purta 2009]; S-adenosyl-L-methionine + cytidine2498 in 23S rRNA -> S-adenosyl-L-homocysteine + 2'-O-methylcytidine2498 in 23S rRNA (23S rRNA substrate structure, overview. The S-adenosyl-L-methionine-binding site is open and shallow, suggesting that RNA substrate binding may be required to form a conformation needed for catalysis. RlmM uses one side of the two domains and the inter-domain linker to recognize its RNA substrate) [Punekar 2012]
Cofactors in Escherichia coli: S-adenosyl-L-methionine [Purta 2009]; S-adenosyl-L-methionine (the S-adenosyl-L-methionine-binding site is open and shallow) [Punekar 2012]
Metals and ions in Escherichia coli: Mg2+ (required) [Punekar 2012]
Function in Escherichia coli: malfunction (C2498 methylation and the putative second methylation observed in the wild-type (YgdE+) strain are completely absent in the DygdE strain. Inactivation of the ygdE gene leads to loss of methylation at nucleotide C2498. The loss of ygdE function causes a slight reduction in bacterial fitness) [Purta 2009]; evolution (the catalytic domain of RlmM is closely related to YiiB, TlyA and fibrillarins, with the second K of the catalytic tetrad KDKE shifted by two residues at the C-terminal end of a beta strand compared with most 2'O MTases) [Punekar 2012]; physiological function (RlmM catalyzes the S-adenosyl methionine-dependent 20O methylation of C2498 in 23S ribosomal RNA of Escherichia coli) [Punekar 2012]
Subunits in Escherichia coli: RlmM consists of an N-terminal THUMP domain and a C-terminal catalytic Rossmann-like fold MTase domain in a distinct arrangement, detailed structure analysis, overview [Punekar 2012]
pH optimum in Escherichia coli: 7.6 (assay at) [Purta 2009, Punekar 2012]
Temperature optimum in Escherichia coli: 37 °C (assay at) [Purta 2009, Punekar 2012]
Thermal stability in Escherichia coli: Na2SO4 gives the highest thermal stability to RlmM [Punekar 2012]
Crystal structure in Escherichia coli: purified recombinant His-tagged RlmM free or in complex with S-adenosyl-L-methionine, sitting drop vapor diffusion method, 0.0015 ml 10 mg/ml protein solution os mixed with 0.0015 ml of reservoir solution containing 0.3 M ammonium tartrate, pH 7.0, and 20% PEG 3350, 20°C, 1 week, two crystal forms, X-ray diffraction structure determination and analysis at 1.9 A and 2.6 A resolution, respectively, molecular replacement [Punekar 2012]; in complex with S-adenosyl-L-methionine, sitting drop vapor diffusion method, using 16% (w/v) polyethylene glycol 3350, 0.05 M citric acid, 0.05 M bis-tris propane pH 5.0 [Guo 2013]
Cloning in Escherichia coli: gene rlmM, expression of His-tagged RlmM in Escherichia coli strain BL21(DE3) [Punekar 2012]; expressed in Escherichia coli BL21 (DE3) Star cells [Guo 2013]
Purification in Escherichia coli: recombinant His-tagged RlmM from Escherichia coli strain BL21(DE3) by nickel affinity chromatography, gel filtration, and ultrafiltration [Punekar 2012]; nickel-nitrilotriacetic acid resin column chromatography, heparin column chromatography, and Superdex 75 gel filtration [Guo 2013]
Names used in Escherichia coli: rRNA large subunit methyltransferase M [Purta 2009]; ygdE [Purta 2009, Punekar 2012]; 2O-ribose methyltransferase [Punekar 2012]; RlmM [Punekar 2012, Guo 2013]; Cm2498 [Guo 2013]

Protein in Escherichia coli BW25113: rlmM (P0ADR6) (gene rlmM) [Punekar 2012]
Natural substrates and products in Escherichia coli BW25113: S-adenosyl-L-methionine + cytidine2498 in 23S rRNA -> S-adenosyl-L-homocysteine + 2'-O-methylcytidine2498 in 23S rRNA (RlmM is active on 23S rRNA from an RlmM knockout strain but not on mature 50S subunits from the same strain) [Punekar 2012]
Substrates and products in Escherichia coli BW25113: S-adenosyl-L-methionine + cytidine2498 in 23S rRNA -> S-adenosyl-L-homocysteine + 2'-O-methylcytidine2498 in 23S rRNA (23S rRNA substrate structure, overview. The S-adenosyl-L-methionine-binding site is open and shallow, suggesting that RNA substrate binding may be required to form a conformation needed for catalysis. RlmM uses one side of the two domains and the inter-domain linker to recognize its RNA substrate) [Punekar 2012]

References:
[Purta 2009] Purta, E.; O'Connor, M.; Bujnicki, J.M.; Douthwaite, S. YgdE is the 2'-O-ribose methyltransferase RlmM specific for nucleotide C2498 in bacterial 23S rRNA (2009), Mol. Microbiol., 72, 1147-1158.
[Punekar 2012] Punekar, A.S.; Shepherd, T.R.; Liljeruhm, J.; Forster, A.C.; Selmer, M. Crystal structure of RlmM, the 2O-ribose methyltransferase for C2498 of Escherichia coli 23S rRNA (2012), Nucleic Acids Res., 40, 10507-10520.
[Guo 2013] Guo, H.Y.; Gao, Z.Q.; Zhang, H.; Wei, Y.; Xu, J.H.; Wang, W.Y.; Yan, A.X.; Dong, Y.H. Purification, crystallization and preliminary crystallographic analysis of the 23S rRNA methyltransferase RlmM (Cm2498) from Escherichia coli (2013), Acta Crystallogr. Sect. F, 69, 640-642.